MNXR205356: reaction in the MetaNetX namespace

Reaction: 3(S)-Hydroxy-9-Cis-Eicosenoyl Coenzyme A (MNXM1560521) + NADP(+) (MNXM5) = 3-Oxo-9-Cis-Eicosenoyl Coenzyme A (MNXM1560524) + H(+) (MNXM1) + NADPH (MNXM738702)
Mass and charge balanced.
Compounds:
- 3(S)-Hydroxy-9-Cis-Eicosenoyl Coenzyme A (MNXM1560521; vmhM:M00707), C41H68N7O18P3S, charge -4, SMILES CCCCCCCCCCC=CCCCCCC(O)CC(=O)SCCN=C([O-])CCN=C([O-])C(O)C(C)(C)COP(=O)(O)OP(=O)(O)OCC1OC(N2C=NC3=C(N)N=CN=C32)C(O)C1OP(=O)([O-])[O-]
- NADP(+) (MNXM5; chebi:58349), C21H25N7O17P3, charge -3, SMILES NC(=O)C1=CC=C[N+]([C@@H]2O[C@H](COP(=O)([O-])OP(=O)([O-])OC[C@H]3O[C@@H](N4C=NC5=C4N=CN=C5N)[C@H](OP(=O)([O-])[O-])[C@@H]3O)[C@@H](O)[C@H]2O)=C1
- 3-Oxo-9-Cis-Eicosenoyl Coenzyme A (MNXM1560524; vmhM:M00852), C41H66N7O18P3S, charge -4, SMILES CCCCCCCCCCC=CCCCCCC(=O)CC(=O)SCCN=C([O-])CCN=C([O-])C(O)C(C)(C)COP(=O)(O)OP(=O)(O)OCC1OC(N2C=NC3=C(N)N=CN=C32)C(O)C1OP(=O)([O-])[O-]
- H(+) (MNXM1; mnx:PROTON), H, charge 1, SMILES [H+]
- NADPH (MNXM738702; chebi:57783), C21H26N7O17P3, charge -4, SMILES NC(=O)C1=CN([C@@H]2O[C@H](COP(=O)([O-])OP(=O)([O-])OC[C@H]3O[C@@H](N4C=NC5=C4N=CN=C5N)[C@H](OP(=O)([O-])[O-])[C@@H]3O)[C@@H](O)[C@H]2O)C=CC1

The same reaction in each source database:
- VMH HMR_2348: h + Nicotinamide adenine dinucleotide phosphate - reduced + 3-Oxo-9-Cis-Eicosenoyl Coenzyme A => Nicotinamide adenine dinucleotide phosphate + 3(S)-Hydroxy-9-Cis-Eicosenoyl Coenzyme A
